isomalathion
Rattus norvegicus, Comparative Toxicogenomics Database, MeSH C018326

Isomalathion results in decreased activity of protein:
- Ache (PMID 8448346)
